bistratamide E (cpd22660) in ModelSEED biochemistry

formula C25H34N6O4S2, charge 0, mass 546.0; SMILES CC(C)[C@@H]1NC(=O)c2csc(n2)[C@H](C(C)C)NC(=O)c2csc(n2)[C@H](C(C)C)NC(=O)[C@H]2N=C1O[C@@H]2C; InChIKey USFFWHGVKNECEY-RUZYHRDJSA-N

MetaCyc CPD-10391

Formed in:
- H2O [inside] + ATP [inside] + bistratamide E [outside] => ADP [inside] + Phosphate [inside] + H+ [inside] + bistratamide E [inside] (rxn18614, EC 3.6.3.23)